Reaction: S-adenosyl-L-homocysteine + Co-precorrin-4 + Acceptor = Reduced acceptor + Cobalt-factor III + S-adenosyl-L-methionine
Not balanced or not checked.
Compounds:
- S-adenosyl-L-homocysteine (MNXM1102167; chebi:57856), C14H20N6O5S, charge 0, SMILES NC1=NC=NC2=C1N=CN2[C@@H]1O[C@H](CSCC[C@H]([NH3+])C(=O)[O-])[C@@H](O)[C@H]1O
- Co-precorrin-4 (MNXM732833; chebi:60061), C44H43CoN4O16, charge -7, SMILES CC1OC(=O)C[C@@]2(C)[C@H](CCC(=O)[O-])C3=CC4=[N+]5C(=CC6=C(CC(=O)[O-])C(CCC(=O)[O-])=C7CC8=[N+]9C(=C(CC(=O)[O-])[C@@]8(C)CCC(=O)[O-])C12N3[Co-2]95N67)[C@@H](CCC(=O)[O-])[C@]4(C)CC(=O)[O-]
- Acceptor (MNXM8975; keggC:C00028)
- Reduced acceptor (MNXM1102419; keggC:C00030)
- Cobalt-factor III (MNXM1104930; keggC:C17401), C43H46CoN4O16, charge 0, SMILES C/C1=C2/N=C(/C=C3\N4[Co]N5C(=C(CCC(=O)O)C(CC(=O)O)=C15)/C=C1\N=C(/C=C\4[C@@H](CCC(=O)O)[C@]3(C)CC(=O)O)C(CC(=O)O)=C1CCC(=O)O)[C@@H](CCC(=O)O)[C@]2(C)CC(=O)O
- S-adenosyl-L-methionine (MNXM1363767; chebi:59789), C15H23N6O5S, charge 1, SMILES C[S+](CC[C@H]([NH3+])C(=O)[O-])C[C@H]1O[C@@H](N2C=NC3=C2N=CN=C3N)[C@H](O)[C@@H]1O

The same reaction in each source database:
- KEGG: S-Adenosyl-L-methionine + Cobalt-factor III + Reduced acceptor <=> S-Adenosyl-L-homocysteine + Cobalt-precorrin 4 + Acceptor

Names: S-adenosyl-L-methionine:cobalt-factor III 17-methyltransferase (ring contracting); cobalt-factor III methyltransferase
EC numbers: 2.1.1.272 (cobalt-factor III methyltransferase)
Source identifiers: KEGG R11580
MetaNetX MNXR114872
